SF3B1: pathway-derived functional interactions
Reactome functional interaction network. Organism: Homo sapiens.

- SF3B1 acts on [catalysis, same complex, shared input] ACIN1, AQR, BCAS2, BUD13, BUD31, CCDC12, CDC5L, CRNKL1, CTNNBL1, CWC15, CWC22, CWC25, CWC27, DHX16, DHX38, EIF4A3, GPKOW, HSPA8, ISY1, MFAP1, PLRG1, PNN, PPIE, PPIL1, PPIL2, PPIL3, PRCC, PRPF19, PRPF38A, RBM22, RBMX2, RNF113A, RNPS1, SAP18, SNIP1, SNW1, UBL5, WBP4, XAB2, ZMAT2, ZNF830.
- SF3B1 acts on [catalysis, shared input] CASC3, DHX35, GPATCH1, MAGOH, MAGOHB, NSRP1, PPIG, PPIL4, PPWD1, RBM8A, SYF2, UPF3B, WDR70, YJU2.
- SF3B1 acts on [catalysis] H3-3A, H3C1, H3C15, H4C1.
- SF3B1 acts on and is acted on by [catalysis, same complex, shared input] PQBP1, WBP11.
- SF3B1 is acted on by [activation] GSK3B.
- SF3B1 is acted on by [catalysis, same complex, shared input] DDX5, DHX9, FUS, GTF2F1, GTF2F2, HNRNPA1, HNRNPA2B1, HNRNPA3, HNRNPC, HNRNPD, HNRNPF, HNRNPH1, HNRNPH2, HNRNPK, HNRNPL, HNRNPM, HNRNPR, HNRNPU, HTATSF1, NCBP1, NCBP2, PCBP1, PCBP2, POLR2A, POLR2B, POLR2C, POLR2D, POLR2E, POLR2F, POLR2G, POLR2H, POLR2I, POLR2J, POLR2K, POLR2L, PRPF40A, PTBP1, RBM10, RBM25, RBM39, RBMX, SNRNP70, SNRPA, SNRPB, SNRPC, SNRPD1, SNRPD2, SNRPD3, SNRPE, SNRPF, SNRPG, SRRM2, SRRT, SRSF1, SRSF10, SRSF11, SRSF12, SRSF2, SRSF3, SRSF4, SRSF5, SRSF6, SRSF7, SRSF8, SRSF9, SUGP1, TRA2B, U2AF1, U2AF1L4, U2AF2, YBX1.
- SF3B1 is acted on by [catalysis, shared input] LUC7L3, RBM7, SF1.
- SF3B1 is functionally linked, without direction, to [same complex, shared input] ALYREF, BAZ1B, CCAR1, CDC40, DDX21, DDX23, DDX39B, DEK, DNAJC8, EFTUD2, EP300, ERCC6, IK, KAT2A, KAT2B, LSM2, LSM3, LSM4, LSM5, LSM6, LSM7, LSM8, MTREX, MYBBP1A, MYO1C, PDCD7, POLR1A, POLR1B, POLR1C, POLR1D, POLR1E, POLR1F, POLR1G, POLR1H, PPIH, PPP1R8, PRP4K, PRPF3, PRPF31, PRPF4, PRPF6, PRPF8, RBM42, RBM5, SART1, SMARCA5, SMU1, SNRNP200, SNRNP25, SNRNP27, SNRNP35, SNRNP40, SNRNP48, SNU13, SRRM1, TAF1A, TAF1B, TAF1C, TAF1D, TBP, TCERG1, TXNL4A, USP39, ZRSR2.
- SF3B1 is functionally linked, without direction, to [same complex] CD2BP2, CHERP, CLP1, CPSF1, CPSF2, CPSF3, CPSF4, CPSF6, CPSF7, CSTF1, CSTF2, CSTF2T, CSTF3, DDX42, DDX46, DHX15, ELAVL1, ELAVL2, FIP1L1, HNRNPA0, HNRNPUL1, NUDT21, PABPN1, PAPOLA, PCF11, PHF5A, PUF60, RBM17, RNPC3, SF3A1, SF3A2, SF3A3, SF3B2, SF3B3, SF3B4, SF3B5, SF3B6, SMNDC1, SNRPA1, SNRPB2, SNRPN, SYMPK, U2SURP, WDR33, ZCRB1, ZMAT5.
- SF3B1 is functionally linked, without direction, to [shared input] ACTB.